Pathway figure: Crosstalk of MDSC and Treg
Paper: The Functional Crosstalk between Myeloid-Derived Suppressor Cells and Regulatory T Cells within the Immunosuppressive Tumor Microenvironment. Maximilian Haist, et al. Cancers (Basel). 2021 Jan;13(2):210. PMC7827203, F3
Candidate Homo sapiens genes, from OCR of the figure and alias matching: STAT3, ICAM1, CD80, CD40, LAG3, AN, CCL5, KYNU
Candidate Mus musculus genes, from OCR of the figure and alias matching: Stat3, Hif1a, Cd80, Cd40, Ccl5, Kynu

Caption: Crosstalk of MDSC and Treg. MDSC and Treg interactions are enhanced by soluble mediators, a close metabolic cooperation, and cell–cell interactions. Particularly, MDSC-derived IL-10 and TGF-β promote Treg induction, proliferation, and activation. The secretion of TGF-β and IL-10 by Treg enhances the generation of these cytokines in MDSC, establishing a positive feedback loop. IL-10 and TGF-β promote the expression of immunosuppressive receptors (e.g., PD-L1) and enzymes (e.g., Arg-1, iNOS, and CD73) on MDSC. Autocrine IL-35 secretion by Treg, which is promoted via the PD-L1-PD-1 pathway, contributes to enhanced IL-10 secretion. The cooperative generation of adenosine (ADO) via the CD39/73 axis and the IDO-mediated accumulation of kynurenines (Kynu) further serve as important mechanisms of the bidirectional crosstalk. First, ADO prevents the maturation of MDSC via A2B-receptor (A2BR) stimulation. A2A-receptor (A2AR) stimulation augments the proliferation and immunosuppressive potential of Treg. Indoleamine-2,3-dioxygenase (IDO)-mediated depletion of tryptophan (Trp) and the Kynu accumulation in the TME add up to the induction of Treg and the recruitment of MDSC to the tumor site. Checkpoint molecules contribute to the crosstalk between MDSC and Treg via PD-L1/PD-1, CD80/CTLA-4, MHC-II/LAG-3, V domain-containing immunoglobulin suppressor of T-cell activation (VISTA)-Ligand/VISTA, Gal-9/TIM-3 (not shown), or CD155/TIGIT (not shown) interaction, promoting the suppressive activities of MDSC and Treg. Notably, CD80 expression is upregulated after direct MDSC–Treg interaction. In addition, CD40–CD40L interaction is involved in MDSC-mediated immunosuppression and Treg expansion at the tumor site. Lastly, the interaction of CD11b/CD18 on MDSC with intercellular adhesion molecule (ICAM)-1 expressed by Treg might enhance MDSC-derived ROS generation. Here, it seems plausible that the engagement of other β2 integrins might also be involved in the crosstalk between MDSC and Treg, e.g., lymphocyte function-associated antigen-1 (LFA-1) on Treg with ICAM-1 on MDSC. The inflammatory and hypoxic TME further enhances MDSC/Treg interaction via mediators, such as IL-1β, IL-6, IL-10, IFN-γ, GM-CSF, or VEGF, which enhance the secretion of IL-10 and TGF-β or promote STAT-3 signaling, contributing to the upregulation of cell surface molecules (e.g., PD-L1, CD80, Mac-1) and enzymes (CD39, Nox-2 or Arg-1) involved in the bidirectional positive feedback loops.
